RTT107 (SGD:S000001197)
GO-CAM causal activity model. Organism: Saccharomyces cerevisiae S288C.

Annotated activities:
- RTT107 acts in regulation of DNA double-strand break processing [PMID 26490958]
- RTT107 acts in regulation of DNA damage checkpoint [PMID 26490958]
- RTT107 acts in DNA double-strand break attachment to nuclear envelope [PMID 27056668]
- RTT107 acts in double-strand break repair [PMID 14988729]
- RTT107 acts in transposable element silencing [PMID 11779788]
Other statements:
- RTT107 (located in cell periphery) [PMID 26928762]
- RTT107 (located in nucleus) [PMID 14562095]
- RTT107 (part of Cul8-RING ubiquitin ligase complex) [PMID 20139071]